Bare Lymphocyte Syndrome, Type I
Organism: Homo sapiens
Source: DisGeNet, disease

Members (4):
- B2M, TAP1, TAP2, TAPBP